# OC90, otoconin 90 (Homo sapiens)

Lipid-related gene in the LIPID MAPS Proteome Database (LMP006614). Gene ID 729330. UniProt Q02509.

Synonyms: PLA2L
Map Location: 8q24.22
Function: It is unlikely that this protein has phospholipase A2 activity.
Similarity: Belongs to the phospholipase A2 family.
Subcellular Location: Secreted .
Subunit: Interacts with OTOL1.
GO function: calcium ion binding (IEA); phospholipase A2 activity (IEA)
GO process: lipid catabolic process (IEA); phospholipid metabolic process (IEA)
GO component: extracellular region (IEA)
Domains: Phospholipase A2; Phospholipase A2 domain; Phospholipase A2, active site